Lipoprotein biosynthesis (signal peptide cleavage) in Shewanella baltica (strain OS155 / ATCC BAA-1091)

Class: Protein modification

Member: Lipoprotein signal peptidase, gene lspA (Sbal_1055), UniProt A3D1G6, EC 3.4.23.36
  Release of signal peptides from bacterial membrane prolipoproteins. Hydrolyzes -Xaa-Yaa-Zaa-|-(S,diacylglyceryl)Cys-, in which Xaa is hydrophobic (preferably Leu), and Yaa (Ala or Ser) and Zaa (Gly or Ala) have small, neutral side chains.
  Location: Cell inner membrane; Multi-pass membrane protein
  Evidence for the pathway: by sequence model
